CCRL2: innate immunity interactions
Curated in InnateDB. Organism: Homo sapiens.

- GATA3 physically associates with the CCRL2 gene (physical association; CCRL2 DNA). chromatin immunoprecipitation assay, T-helper 1 cell, peripheral blood, PMID 23232398
- GATA3 physically associates with the CCRL2 gene (physical association; CCRL2 DNA). chromatin immunoprecipitation assay, T-helper 2 cell, peripheral blood, PMID 23232398
- TBX21 (T-bet) physically associates with the CCRL2 gene (physical association; CCRL2 DNA). chromatin immunoprecipitation assay, T-helper 1 cell, peripheral blood, PMID 23232398